alpha-N-Acetylneuraminyl-2,3-beta-D-galactosyl-1,4-N-acetyl-D- glucosaminyl-glycoprotein (cpd02987) in ModelSEED biochemistry

formula C25H40N2O19R, charge -1, mass 1031.0; SMILES *O[C@@H]1O[C@H](CO)[C@@H](O[C@@H]2O[C@H](CO)[C@H](O)[C@H](O[C@]3(C(=O)[O-])C[C@H](O)[C@@H](NC(C)=O)[C@H]([C@H](O)[C@H](O)CO)O3)[C@H]2O)[C@H](O)[C@H]1NC(C)=O

Synonyms: ALPHA-N-ACETYLNEURAMINYL-23-BETA-ETCETER; alpha-N-Acetylneuraminyl-2,3-beta-D-galactosyl-1,4-N-acetyl-D-glucosaminyl-glycoprotein; alpha-N-acetylneuraminyl-2,3-beta-D-galactosyl-1,4-N-acetyl-D-glucosaminyl-glycoprotein; an N-acetyl-alpha-neuraminyl-(2->3)-beta-D-galactosyl-(1->4)-N-acetyl-beta-D-glucosaminyl derivative; an N-acetyl-alpha-neuraminyl-(2->3)-beta-D-galactosyl-(1->4)-N-acetyl-beta-D-glucosaminyl-R; an N-acetyl-alpha-neuraminyl-2,3-beta-D-galactosyl-1,4-N-acetyl-D-glucosaminyl-glycoprotein

KEGG C04907; MetaCyc ALPHA-N-ACETYLNEURAMINYL-23-BETA-ETCETER; ChEBI 136545

Formed in:
- CMP-N-acetylneuraminate + beta-D-Galactosyl-1,4-N-acetyl-D-glucosaminyl-glycoprotein <=> CMP + H+ + alpha-N-Acetylneuraminyl-2,3-beta-D-galactosyl-1,4-N-acetyl-D- glucosaminyl-glycoprotein (rxn03151, EC 2.4.99.6)
- CMP-N-acetylneuraminate + B-D-Gal-14-B-D-NAcGln-Glglycopeptides <=> CMP + alpha-N-Acetylneuraminyl-2,3-beta-D-galactosyl-1,4-N-acetyl-D- glucosaminyl-glycoprotein (rxn17635, EC 2.4.99.6)
Consumed in:
- alpha-N-Acetylneuraminyl-2,3-beta-D-galactosyl-1,4-N-acetyl-D- glucosaminyl-glycoprotein + GDP-beta-L-fucose <=> GDP + H+ + sLex-Antigen (rxn47066)
- alpha-N-Acetylneuraminyl-2,3-beta-D-galactosyl-1,4-N-acetyl-D- glucosaminyl-glycoprotein + GDP-beta-L-fucose <=> GDP + H+ + an alpha-Neu5Ac-(2->3)-beta-D-Gal-(1->4)-[alpha-L-Fuc-(1->3)]-beta-D-GlcNAc derivative (rxn54021)